Pathway figure: E6-mediated survival signaling
Paper: Lung Cancer and Human Papilloma Viruses (HPVs): Examining the Molecular Evidence. Priya R. Prabhu, et al. J Oncol. 2012;2012:750270. PMC3272847, Figure 2
Possible Homo sapiens genes, matched automatically to the figure's text: EGFR, MTOR, MDM2

Caption: E6-mediated survival signaling. The figure summarizes the different survival signalling pathways activated by the viral protein E6. While it activates the mitogenic signals in the Ras/Raf/Mek pathway, E6 blocks the p53 activation in turn inhibiting the action of p21, all ultimately inducing cell survival. E6 also upregulates the expression of epidermal growth factor receptor (EGFR) and inhibits apoptosis by the activation of an inhibitor-of-apoptosis protein (cIAP2) thereby obstructing apoptosis.
